Regulated entity: ABCG8
Type: protein
Organism: Homo sapiens
Identifier: Q9H221
Protein name: ATP-binding cassette sub-family G member 8

Curated causal relations that act on it:
HNF4A (Hepatocyte nuclear factor 4-alpha) represses the expression of ABCG8 by transcriptional regulation (indirect).
  Evidence (PMID 21123766; Homo sapiens, enterocyte): these results indicate that HMG-CoAR inhibition with atorvastatin stimulates intestinal expression of NPC1L1 and PCSK9, increases cholesterol absorption, and reduces ABCG5/8 expression; these effects are mediated most likely by stimulation of the transcription factors SREBP-2 and HNF-4α.

SREBF2 (Sterol regulatory element-binding protein 2) represses the expression of ABCG8 by transcriptional regulation (indirect).
  Evidence (PMID 21123766; Homo sapiens): these results indicate that HMG-CoAR inhibition with atorvastatin stimulates intestinal expression of NPC1L1 and PCSK9, increases cholesterol absorption, and reduces ABCG5/8 expression; these effects are mediated most likely by stimulation of the transcription factors SREBP-2 and HNF-4α.